TRAFAC class TrmE-Era-EngA-EngB-Septin-like GTPase superfamily, AIG1/Toc34/Toc159-like paraseptin GTPase
Organism: Homo sapiens
Source: UniProt family, family

Members (8):
GIMAP1, GIMAP2, GIMAP4, GIMAP5, GIMAP6, GIMAP7, GIMAP8, GIMD1